Organism: Bacillus cereus (strain AH187)

Member: Phosphatidylglycerol--prolipoprotein diacylglyceryl transferase, gene lgt (BCAH187_A5323), UniProt B7HWY8, EC 2.5.1.145
  L-cysteinyl-[prolipoprotein] + a 1,2-diacyl-sn-glycero-3-phospho-(1'-sn-glycerol) = an S-1,2-diacyl-sn-glyceryl-L-cysteinyl-[prolipoprotein] + sn-glycerol 1-phosphate + H(+) [RHEA:56712]
  Location: Cell membrane; Multi-pass membrane protein
  Function: Catalyzes the transfer of the diacylglyceryl group from phosphatidylglycerol to the sulfhydryl group of the N-terminal cysteine of a prolipoprotein, the first step in the formation of mature lipoproteins.
  Evidence for the pathway: by sequence model

Pathway: lipoprotein biosynthesis (diacylglyceryl transfer) (protein modification) in Bacillus cereus (strain AH187).
